Regulon: LexA regulon
Organism: Acidovorax avenae subsp. citrulli AAC00-1
Source: RegPrecise 3
Regulator type: Transcription factor
Regulation mode: repressor
Size: 18 genes in 8 operons
Method: comparative genomics reconstruction; positions are relative to the first gene's start codon
Biological process: SOS response
Effector: DNA damage
Regulator family: LexA
Regulator locus tag: Aave_2558
Regulog: LexA - Comamonadaceae

Regulated operons:
- Aave_0184-PF06733. Site: CACTGTATTTACAATCAGTG at -33 (score 4.8). Genes: Aave_0184: Conserved hypothetical protein; PF06733 (Aave_0185): DinG family ATP-dependent helicase CPE1197.
- lexA. Site: AACTGTTTAAAAATACAGTG at -95 (score 6.1). Genes: lexA (Aave_2558): SOS-response repressor and protease LexA (EC 3.4.21.88).
- imuA-imuB-dnaE2. Site: TGCTGTATATTTGAACAGTA at -34 (score 5.4). Genes: imuA (Aave_2670): Predicted RecA/RadA recombinase; imuB (Aave_2671): DNA polymerase-like protein PA0670; dnaE2 (Aave_2672): DNA polymerase III alpha subunit (EC 2.7.7.7).
- recA-recX. Site: TACTGGTCAAGCATCCAGCC at -98 (score 4.3). Genes: recA (Aave_4640): Recombinase A; recX (Aave_4641): Regulatory protein RecX.
- parE-yjbJ-parC. Site: GGCTGTCTTTCCATCCAGTA at -52 (score 4.1). Genes: parE (Aave_1340): Topoisomerase IV subunit B (EC 5.99.1.-); yjbJ (Aave_1341): Conserved hypothetical protein, similar to lytic transglycosylase; parC (Aave_1342): Topoisomerase IV subunit A (EC 5.99.1.-).
- imuA-imuB-dnaE2. Site: TACTGTTTATTCATACAGTG at -49 (score 5.9). Genes: imuA (Aave_0516): Predicted RecA/RadA recombinase; imuB (Aave_0517): DNA polymerase-like protein PA0670; dnaE2 (Aave_0518): DNA polymerase III alpha subunit (EC 2.7.7.7).
- imuA-imuB-dnaE2. Site: TACTGTATAAATAATCAGTA at -43 (score 5.7). Genes: imuA (Aave_2734): Predicted RecA/RadA recombinase; imuB (Aave_2733): DNA polymerase-like protein PA0670; dnaE2 (Aave_2732): DNA polymerase III alpha subunit (EC 2.7.7.7).
- PF04055. Site: AACTGTATATTCATACAGTT at -42 (score 6.1). Genes: PF04055 (Aave_2176): DNA repair photolyase.
